Pathway figure: Glucocappasalin Induces G2/M-Phase Arrest, Apoptosis, and Autophagy Pathways by Targeting CDK1 and PLK1 in Cervical Carcinoma Cells
Paper: Glucocappasalin Induces G2/M-Phase Arrest, Apoptosis, and Autophagy Pathways by Targeting CDK1 and PLK1 in Cervical Carcinoma Cells. Guangya Xu, et al. Front Pharmacol. 2021;12:671138. PMC8172611, F9
Automatic matches of the figure's words to Homo sapiens gene names (unchecked): CDK1, PLK1, MTOR, ATG5

Caption: Schematic model of the molecular mechanisms illustrating how GCP induces G2/M arrest, apoptosis and autophagy in HeLa cells. After treatment, GCP suppresses the CDK1 and PLK1, leading to cell cycle arrest at G2/M phase, mitochondrial apoptosis, and autophagy via PI3K/Akt/mTOR signaling pathway.
